MNXR192724: reaction in the MetaNetX namespace

Reaction: UDP-2-acetamido-2-deoxy-alpha-D-galacturonamide + diphosphate + AMP + L-glutamate = UDP-2-acetamido-2-deoxy-alpha-D-galacturonate + H(+) + L-glutamine + ATP + H2O
Mass and charge balanced.
EC numbers: 6.3.5.-

The same reaction in each source database:
- KEGG R12590: UDP-N-acetyl-D-galactosaminuronic acid + ATP + L-Glutamine + H2O <=> UDP-2-acetamido-2-deoxy-alpha-D-galacturonamide + AMP + L-Glutamate + Diphosphate
